Curated chemical-gene interactions, Comparative Toxicogenomics Database
Organism: Sus scrofa

The compound binds to protein:
- ALB (PMID 38518100)

Compound: perfluorobutanesulfonic acid (MeSH C539348)
